NEU3 (Sialidase-3, Q9UQ49, 1), Homo sapiens
===========================================

Lipid metabolism enzyme curated in SwissLipids (SLP:000001372). Curated reactions: 8.

- Ganglioside GM3 (d18:1) + H2O => Lactosyl ceramide (d18:1(4E)) + N-acetylneuraminate [RHEA:47901]
- H2O + α-N-acetylneuraminyl-(2→8)-α-N-acetylneuraminyl-(2→3)-β-D-galactosyl-(1→4)-β-D-glucosyl-(1↔1)-ceramide => N-acetylneuraminate + α-N-acetylneuraminyl-(2→3)-β-D-galactosyl-(1→4)-β-D-glucosyl-(1↔1)-ceramide [RHEA:48121]
- α-N-acetylneuraminosyl-(2→3)-β-D-galactosyl-(1→3)-N-acetyl-β-D-galactosaminyl-(1→4)-[α-N-acetylneuraminosyl-(2→3)]-β-D-galactosyl-(1→4)-β-D-glucosyl-(1↔1ʼ)-ceramide + H2O => β-D-galactosyl-(1→3)-β-D-galactosaminyl-(1→4)-[ α-N-acetylneuraminosyl-(2→3)]-β-D-galactosyl-(1→4)-β-D-glucosyl-(1↔1ʼ)-ceramide + N-acetylneuraminate [RHEA:47833]
- β-D-galactosyl-(1→3)-N-acetyl-β-D-galactosaminyl-(1→4)-[α-N-acetylneuraminosyl-(2→8)-α-N-acetylneuraminosyl-(2→3)]-β-D-galactosyl-(1→4)-β-D-glucosyl-(1↔1ʼ)-ceramide + H2O => β-D-galactosyl-(1→3)-β-D-galactosaminyl-(1→4)-[ α-N-acetylneuraminosyl-(2→3)]-β-D-galactosyl-(1→4)-β-D-glucosyl-(1↔1ʼ)-ceramide + N-acetylneuraminate [RHEA:47877]
- α-N-acetylneuraminyl-(2→3)-β-D-galactosyl-(1→4)-β-D-glucosyl-(1↔1)-ceramide + H2O => beta-D-galactosyl-(1->4)-beta-D-glucosyl-(11)-ceramide + N-acetylneuraminate [RHEA:48137]
- H2O + Ganglioside GD1a (d18:1) => Ganglioside GM1 (d18:1) + N-acetylneuraminate [RHEA:47857]
- Ganglioside GD1b (d18:1) + H2O => N-acetylneuraminate + Ganglioside GM1 (d18:1) [RHEA:48065]
- Ganglioside GD3 (d18:1) + H2O => N-acetylneuraminate + Ganglioside GM3 (d18:1) [RHEA:48125]